Organism: Homo sapiens
Assembly: Heterotetramer

Components:
IGHA2 (Immunoglobulin heavy constant alpha 2, UniProt P01877), 2 copies
IGLC1 (Immunoglobulin lambda constant 1, UniProt P0CG04), 2 copies

Reactome: R-HSA-1479277
Evidence: biological system reconstruction evidence based on inference from background scientific knowledge used in manual assertion (ECO:0005547)
References: PMID 20176268

Complex: IgA2 - Ig lambda 1 immunoglobulin complex, constant regions
Complex Portal accession: CPX-6963
Also called: IgA antibody complex

Membrane-bound or secreted glycoprotein produced by B lymphocytes. In the recognition phase of humoral immunity, the membrane-bound immunoglobulins serve as receptors which, upon binding of a specific antigen, trigger the clonal expansion and differentiation of B lymphocytes into immunoglobulin-secreting plasma cells. Secreted immunoglobulins (also known as antibodies) mediate the effector phase of humoral immunity, which results in the elimination of bound antigens. IgA is the major immunoglobulin class in body secretions such as saliva and breast milk and protects mucosal surfaces from toxins, virus and bacteria by direct neutralization or by prevention of binding to the mucosal surface. Predominantly a monomer in serum, secretory IgA, is a dimer (sometimes trimer and tetramer) associated with a J-chain (P01591) and another polypeptide chain, the secretory component polymeric Ig receptor, PIGR (P01833-PRO_0000014901).

Properties: Immunoglobulins consist of two heavy (H) and two light (L) chain subunits. All subunits both contain extracellular constant and variable domains; the variable domains are omitted from this entry as they are unique to each B cell. The antigen binding site is formed by three regions of sequence variability (the complementarity determining regions, or CDRs) of one heavy chain pairing with the three CDRs of its associated light chain. The variable domains are assembled by a process called V-(D)-J rearrangement and can then be subjected to somatic hypermutations which, after exposure to antigen and selection, allow affinity maturation for a particular antigen. Thus, each immunoglobulin has two antigen binding sites with remarkable affinity for a specific antigen. The CH3 domains of IgA have short tailpieces to which the J-chain binds via disulfide bonds whilst the secretory component is disulfide bonded to one of the CH2 domains of the dimer.

Gene Ontology: plasma membrane (GO:0005886); adaptive immune response (GO:0002250); antigen binding (GO:0003823); immunoglobulin receptor binding (GO:0034987); B cell receptor signaling pathway (GO:0050853); extracellular space (GO:0005615); IgA immunoglobulin complex (GO:0071745)